MNXR146967: N-Acyl-L-aspartate amidohydrolase

Reaction: L-aspartate + Carboxylic acid = an N-acyl-L-aspartate + H2O
Not balanced or not checked.
Compounds:
- L-aspartate (MNXM1364497; chebi:29991), C4H6NO4, charge -1, SMILES [NH3+][C@@H](CC(=O)[O-])C(=O)[O-]
- Carboxylic acid (MNXM739620; seedM:cpd00049), CHO2*, charge 0, SMILES [*]C(=O)O[H]
- an N-acyl-L-aspartate (MNXM5236; chebi:58497), C5H4NO5*, charge -2, SMILES [*]C(=O)N[C@@H](CC(=O)[O-])C(=O)[O-]
- H2O (WATER; mnx:WATER), H2O, charge 0, SMILES [H]O[H]
EC numbers: 3.5.1.15 (aspartoacylase)

The same reaction in each source database:
- ModelSEED rxn00390 (N-Acyl-L-aspartate amidohydrolase; R00546): H2O + N-Acyl-L-aspartate = L-Aspartate + Carboxylic acid
